Pathway figure: Possible potential role of free fatty acid (FFA), hypoxia, reactive oxygen species (ROS), and PTEN in the development of NAFLD and NASH based on the predominant PI3K/AKT/GSK3 pathways
Paper: Roles for PI3K/AKT/PTEN Pathway in Cell Signaling of Nonalcoholic Fatty Liver Disease. Satoru Matsuda, et al. ISRN Endocrinol. 2013;2013:472432. PMC3570922, F3

Caption: Possible potential role of free fatty acid (FFA), hypoxia, reactive oxygen species (ROS), and PTEN in the development of NAFLD and NASH based on the predominant PI3K/AKT/GSK3 pathways. Note that some critical events have been omitted for clarity.
